SynGO synapse annotation of Trpc1
GO-CAM causal activity model. Organism: Rattus norvegicus.
Rationale: Figure 3: reverse IP of mGluR1a (GRM1) and TRPC1 in HEK-293 cells and additional TRPC1 pulldown in hippocampi showed these proteins can interact. Figure 6: in stratum interneurons, siRNA knockdown of TRPC1 reduced the amplitude of slow EPSCs.. Experimental description: M&M: "Organotypic hippocampal slice cultures were prepared from 7 to 12 days old rats and biolistically co-transfected with a plasmid for EYFP expression and siRNAs as previously described"
Gene products: Trpc1

Annotated activities:
1. activity of Trpc1 [RNAi, cell-based assay, direct assay, patch-clamp recording: PMID 31996247]
   part of: modulation of chemical synaptic transmission (occurs in hippocampal formation) [PMID 31996247]